POLR1D: pathway-derived functional interactions
Reactome functional interaction network. Organism: Homo sapiens.

- POLR1D acts on and is acted on by [activation, catalysis] H3-3A, H3C1, H3C15, H4C1.
- POLR1D is acted on by [activation] CBX3, GSK3B, NFIA, NFIB, NFIC, NFIX, SSB.
- POLR1D is functionally linked, without direction, to [same complex, shared input] BAZ1B, BDP1, BRF1, BRF2, CAVIN1, CCNH, CDK7, DDX21, DEK, EP300, ERCC2, ERCC3, ERCC6, GTF2H1, GTF2H2, GTF2H3, GTF2H4, GTF2H5, GTF3A, GTF3C1, GTF3C2, GTF3C3, GTF3C4, GTF3C5, GTF3C6, KAT2A, KAT2B, MNAT1, MYBBP1A, MYO1C, POLR1A, POLR1B, POLR1C, POLR1E, POLR1F, POLR1G, POLR1H, POLR2E, POLR2F, POLR2H, POLR2K, POLR2L, POU2F1, RRN3, SF3B1, SMARCA5, SNAPC1, SNAPC2, SNAPC3, SNAPC4, SNAPC5, TAF1A, TAF1B, TAF1C, TAF1D, TBP, TTF1, UBTF, ZNF143.
- POLR1D is functionally linked, without direction, to [same complex] CRCP, POLR3A, POLR3B, POLR3C, POLR3D, POLR3E, POLR3F, POLR3G, POLR3GL, POLR3H, POLR3K.
- POLR1D is functionally linked, without direction, to [shared input] ACTB.